Candidate Homo sapiens genes, from OCR of the figure and alias matching: ATM, APAF1, PDPK1, CYCS, MSH3, BCL2, BAX, AKT3, XIAP, FASLG, TOP2A, FADD, CASP9

Caption: Network regulation map of downregulated miRNAs, SOX2, and other genes in the platinum drug resistance pathway
Paper: SOX2 mediates cisplatin resistance in small‐cell lung cancer with downregulated expression of hsa‐miR‐340‐5p. Fei Cui, et al. Mol Genet Genomic Med. 2020 May;8(5):e1195. PMC7216814, F7
Pathway figure: Network regulation map of downregulated miRNAs, SOX2, and other genes in the platinum drug resistance pathway
